Pathway: heme O biosynthesis
Organism: Xanthomonas campestris pv. campestris (strain B100)

Class: Porphyrin-containing compound metabolism

Sub-pathway: heme O from protoheme
Step 1 of 1: Protoheme IX farnesyltransferase, gene cyoE (xcc-b100_4010), UniProt B0RXJ1, EC 2.5.1.141
  heme b + (2E,6E)-farnesyl diphosphate + H2O = Fe(II)-heme o + diphosphate [RHEA:28070]
  Location: Cell inner membrane; Multi-pass membrane protein
  Function: Converts heme B (protoheme IX) to heme O by substitution of the vinyl group on carbon 2 of heme B porphyrin ring with a hydroxyethyl farnesyl side group.
  Evidence for the pathway: by sequence model
